biotin import across plasma membrane (GO:1905135), biotin biosynthetic process (GO:0009102), biotinylated proteins
Organism: Schizosaccharomyces pombe
Type: Gene Ontology causal activity model
Gene products: bio2, bpl1, cut6, pyr1, vht1

Activities:
1. dethiobiotin transmembrane transporter activity, enabled by vht1 [biological aspect of ancestor, mutant phenotype: GO_REF:0000033, PMID 12557275]
   dethiobiotin (located in extracellular region) => (4R,5S)-dethiobiotin(1-) (located in cytosol)
   occurs in: plasma membrane [GO_REF:0000033, PMID 12557275]
   part of: dethiobiotin import across plasma membrane [PMID 12557275]
2. transmembrane transporter activity, enabled by protein
   (4R,5S)-dethiobiotin(1-) (located in cytosol) => (4R,5S)-dethiobiotin(1-) (located in mitochondrion)
   occurs in: mitochondrial membrane
3. biotin synthase activity, enabled by bio2 [biological aspect of ancestor, genetic interaction: GO_REF:0000033, PMID 10525840]
   (4R,5S)-dethiobiotin(1-) (located in mitochondrion) => biotin (located in cytosol) [GO_REF:0000033, PMID 10525840]
   part of: biotin biosynthetic process [GO_REF:0000033, PMID 10525840]
4. biotin--[biotin carboxyl-carrier protein] ligase activity, enabled by bpl1 [biological aspect of ancestor: GO_REF:0000033]
   biotin (located in cytosol) => Biotinyl-[protein] + pyr1 [GO_REF:0000033]
   part of: protein maturation [GO_REF:0000051]
   is constitutively upstream of step 6 (cut6 acetyl-CoA carboxylase activity) [biological aspect of ancestor: GO_REF:0000033]; step 5 (pyr1 pyruvate carboxylase activity) [biological aspect of ancestor: GO_REF:0000033]
5. pyruvate carboxylase activity, enabled by pyr1 [biological aspect of ancestor: GO_REF:0000033]
   occurs in: cytosol [GO_REF:0000033, PMID 16823372]
   part of: pyruvate metabolic process [GO_REF:0000033]
6. acetyl-CoA carboxylase activity, enabled by cut6 [biological aspect of ancestor: GO_REF:0000033]
   acetyl-CoA(4-) (located in cytosol) => malonyl-CoA(5-) (located in cytosol) [GO_REF:0000033]
   occurs in: cytosol [PMID 16823372]
   part of: fatty acid biosynthetic process [GO_REF:0000033]
7. biotin transmembrane transporter activity, enabled by vht1 [biological aspect of ancestor, mutant phenotype: GO_REF:0000033, PMID 12557275]
   biotin (located in extracellular region) => biotin (located in cytosol)
   occurs in: plasma membrane [GO_REF:0000033, PMID 12557275]
   part of: biotin import across plasma membrane [GO_REF:0000033, PMID 12557275]